Class: enzyme

Ligands:
compound 3 [PMID: 14640538] (inhibitor, inhibition; pIC50 8.1; human; PMID 14640538)
compound 4 [PMID: 19954973] (inhibitor, inhibition; pKi 7.6; human; PMID 19954973)

Target: Carboxypeptidase B1 (tissue)
Family: M14: Carboxypeptidase A
Genes: human CPB1; mouse Cpb1; rat Cpb1